Organism: Pyrococcus furiosus (strain ATCC 43587 / DSM 3638 / JCM 8422 / Vc1)

Sub-pathway: 5-phospho-alpha-D-ribose 1-diphosphate from D-ribose 5-phosphate (route I)
Step 1 of 1: Ribose-phosphate pyrophosphokinase, gene prs (PF0236), UniProt Q8U458, EC 2.7.6.1
  D-ribose 5-phosphate + ATP = 5-phospho-alpha-D-ribose 1-diphosphate + AMP + H(+) [RHEA:15609]
  Cofactors: Mg(2+)
  Location: Cytoplasm
  Function: Involved in the biosynthesis of the central metabolite phospho-alpha-D-ribosyl-1-pyrophosphate (PRPP) via the transfer of pyrophosphoryl group from ATP to 1-hydroxyl of ribose-5-phosphate (Rib-5-P).
  Evidence for the pathway: by sequence model

Pathway: 5-phospho-alpha-D-ribose 1-diphosphate biosynthesis (metabolic intermediate biosynthesis) in Pyrococcus furiosus (strain ATCC 43587 / DSM 3638 / JCM 8422 / Vc1).
